vitamin B6 homeostasis enabled by plpbp (D.rerio)
Organism: Danio rerio
Type: Gene Ontology causal activity model
Gene products: plpbp

Activities:
1. activity of plpbp [PMID 30668673]
   is causally upstream of or within vitamin B6 metabolic process [PMID 30668673]